MNXR143787: RXN-10690.c.metaexp.CPD-11253_CPD-12575

Reaction: UDP (MNXM1102128) + Tuberonic acid glucoside (MNXM741628) = UDP-alpha-D-glucose (MNXM1364019) + (1R,2R)-12-hydroxyjasmonate (MNXM736695)
Mass and charge balanced.
EC numbers: 2.4.1; 2.4.1.-

The same reaction in each source database:
- MetaCyc RXN-10690: UDP-alpha-D-glucose + trans-tuberonic acid => trans-tuberonic acid glucoside + UDP + H+
- ModelSEED rxn37028 (RXN-10690.c.metaexp.CPD-11253_CPD-12575): UDP-glucose + E-12-hydroxyjasmonate = UDP + Tuberonic acid glucoside
